Reaction: Ethanolamine <-> NH3 + Acetaldehyde (SABIO-RK)
Pathways: Glycerophospholipid metabolism; Metabolic pathways; Nitrogen metabolism
KEGG Reaction: R00749